A biochemical reaction

[Equation]
Citronellate + CoA + ATP <=> Citronellyl-CoA + AMP + Diphosphate

[Compounds]
  ATP (C00002, C10H16N5O13P3)
  CoA (C00010, C21H36N7O16P3S)
  Diphosphate (C00013, H4P2O7)
  AMP (C00020, C10H14N5O7P)
  Citronellate (C16462, C10H18O2)
  Citronellyl-CoA (C16464, C31H52N7O17P3S)

[Substrate-product pairs]
  CoA / Citronellyl-CoA (RC00004)
  Citronellate / Citronellyl-CoA (RC00014)

[Pathways]
  Pinene, camphor and geraniol degradation (map00907)
  Microbial metabolism in diverse environments (map01120)

The reaction described above: citronellyl-CoA ligase
KEGG reaction R08088

[Enzymes]
  (EC 6.2.1.-)

[Orthologs]
  citronellyl-CoA synthetase (atuH, K13776)

[References]
  Forster-Fromme K et al. Identification of genes and proteins necessary for catabolism of acyclic terpenes and leucine/isovalerate in Pseudomonas aeruginosa. Appl Environ Microbiol 72:4819-28 (2006) PMID:16820476
